MNXR171545: reaction in the MetaNetX namespace

Reaction: diphosphate (MNXM11) + (R)-lavandulol (MNXM59824) = (R)-lavandulyl diphosphate (MNXM5198) + H2O (WATER)
Mass and charge balanced.

The same reaction in each source database:
- MetaCyc RXN-20924: lavandulyl diphosphate + H2O => lavandulol + diphosphate
- Rhea 60696: (R)-lavandulyl diphosphate + H2O = (R)-lavandulol + diphosphate
